Huriez syndrome
KEGG disease H02915
Category: Congenital malformation

Huriez syndrome (HRZ) is a rare autosomal dominant genodermatosis characterized by congenital palmoplantar keratosis, scleroatrophic changes of the hands and feet, and an increased risk for cutaneous squamous cell carcinoma. It has been reported that mutations in SMARCAD1 cause this syndrome. SMARCAD1 is an ATP-dependent chromatin remodeler of the Snf2 ATPase family.

## Genes
* SMARCAD1 (SNF2 related chromatin remodeling ATPase with DExD box 1)

## Classification
* Human diseases in ICD-11 classification > 14 Diseases of the skin > Genetic and developmental disorders affecting the skin > EC20  Genetic disorders of keratinisation

## Cross-references
* ICD-11: EC20.30
* MeSH: C537526
* OMIM: 181600

## References
* Gunther C et al. SMARCAD1 Haploinsufficiency Underlies Huriez Syndrome and Associated Skin Cancer Susceptibility. J Invest Dermatol 138:1428-1431 (2018) doi:10.1016/j.jid.2018.01.015
* Delaporte E et al. Keratoderma with scleroatrophy of the extremities or sclerotylosis (Huriez syndrome): a reappraisal. Br J Dermatol 133:409-16 (1995) PMID:8546996
* Loh AYT et al. Huriez syndrome: Additional pathogenic variants supporting allelism to SMARCAD syndrome. Am J Med Genet A 188:1752-1760 (2022) doi:10.1002/ajmg.a.62703
